T-box(Phe) regulon
Clostridium phytofermentans ISDg, RegPrecise 3

Biological process: Amino acid metabolism
Effector: Phe-tRNA
Regulator family: RF00230
Regulog: T-box(Phe) - Clostridiaceae
Regulator type: RNA regulatory element
Size: 2 genes in 1 operons
Method: comparative genomics reconstruction; positions are relative to the first gene's start codon

Regulated operons:
Operon pheS-pheT
  Element: GAAAAAGGCTATGAA... at -499 (score 86.4)
  pheS: Phenylalanyl-tRNA synthetase alpha chain (EC 6.1.1.20)
  pheT: Phenylalanyl-tRNA synthetase beta chain (EC 6.1.1.20)
